# Pkmyt1

Organism: starfish
Source: PhosphoSitePlus regulatory sites

Modified sites with a known effect (1):
- S75 phosphorylation: ESRPRAVsFRQSEPS | function: activity, inhibited | process: cell cycle regulation | PMID 11802161

Protein type: EC 2.7.11.1; KINASE; Kinase, protein; Protein kinase, Other; Protein kinase, Ser/Thr (non-receptor); Protein kinase, dual-specificity (non-receptor)
UniProt: Q95YJ1
